A KEGG ortholog group

Functional classification:
  KEGG Orthology (KO) > Brite Hierarchies > Protein families: signaling and cellular processes > Transporters
  Transporters > Other transporters > Pores ion channels

This ortholog is outer membrane immunogenic protein.
KEGG ortholog K16079
Symbol: omp31

Cross-references:
  TC: 1.B.4.2.1

References:
  Cloeckaert A et al. Major outer membrane proteins of Brucella spp.: past, present and future. Vet Microbiol 90:229-47 (2002) doi:10.1016/S0378-1135(02)00211-0
